Pathway figure: Chemokine signalling (KEGG) pathway regulation at day 15 post- B
Paper: Transcriptome analysis of Brucella abortus S19∆per immunized mouse spleen revealed activation of MHC-I and MHC-II pathways. Khushal Singh Solanki, et al. Access Microbiol. 2020;2(1):acmi000082. PMC7525051, F5

Caption: Chemokine signalling (KEGG) pathway regulation at day 15 post- B. abortus S19∆per immunization. Genes associated with chemokine signalling pathway at day 15 post- B. abortus S19∆per immunization. The pathway associated significant differentially expressed genes relative to control (uninfected) samples are highlighted in colour. Green: significantly increased expression: Purple: unchanged expression: Drack Grey: Gene detected in both up and down regulated groups.
